Regulon: Glycine regulon
Organism: Bradyrhizobium japonicum USDA 110
Source: RegPrecise 3
Regulator type: RNA regulatory element
Size: 3 genes in 1 operons
Method: comparative genomics reconstruction; positions are relative to the first gene's start codon
Biological process: Glycine metabolism
Effector: Glycine
Regulator family: RF00504
Regulog: Glycine - Rhizobiales

Regulated operons:
Operon gcvT-gcvH-gcvP
  Element: ACGGCCACGTCGGGA... at -233 (score 55.5); TGACAGCATCTGGAA... at -143 (score 38.3)
  gcvT (blr5751): Aminomethyltransferase (glycine cleavage system T protein) (EC 2.1.2.10)
  gcvH (blr5752): Glycine cleavage system H protein
  gcvP (blr5753): Glycine dehydrogenase [decarboxylating] (glycine cleavage system P1 protein) (EC 1.4.4.2) / Glycine dehydrogenase [decarboxylating] (glycine cleavage system P2 protein) (EC 1.4.4.2)
